Campest-4-en-3-one (cpd14521) in ModelSEED biochemistry

formula C28H46O, charge 0, mass 398.0; SMILES CC(C)[C@H](C)CC[C@@H](C)[C@H]1CC[C@H]2[C@@H]3CC=C4CC(=O)CC[C@]4(C)[C@H]3CC[C@]12C; InChIKey ATIPVUGMJZAJPC-IMUDCKKOSA-N

Synonyms: (24R)-24-methyl-cholest-4-en-3-one; (24R)-Ergost-4-en-3-one; (24R)-ergost-4-en-3-one; 3-dehydro-delta4-5-campesterol; methylcholestenone

KEGG C15785; MetaCyc CPD-698; ChEBI 18534

Formed in:
- NAD + Campest-4-en-3beta-ol <=> NADH + H+ + Campest-4-en-3-one (rxn07272)
- Campest-4-en-3beta-ol => 2 H+ + Campest-4-en-3-one (rxn24245, EC 1.1.1.145)
- campest-5-en-3-one <=> Campest-4-en-3-one (rxn28280, EC 5.3.3.1)
- Campesterol + NAD-P-OR-NOP <=> H+ + Campest-4-en-3-one + NADH-P-OR-NOP (rxn28281, EC 1.1.1.51)
- NADP + Campesterol <=> NADPH + H+ + Campest-4-en-3-one (rxn28282, EC 1.1.1.51)
- NAD + Campesterol <=> NADH + H+ + Campest-4-en-3-one (rxn28283, EC 1.1.1.51)
- Campest-4-en-3-one [inside] <=> Campest-4-en-3-one [outside] (rxn33677)
Consumed in:
- NADPH + H+ + Campest-4-en-3-one <=> NADP + 5alpha-Campestan-3-one (rxn07273, EC 1.3.1.-, 1.3.99.-)
- NADPH + O2 + H+ + Campest-4-en-3-one => H2O + NADP + 22alpha-Hydroxy-campest-4-en-3-one (rxn07285, EC 1.14.13.-)
- NADPH + O2 + Campest-4-en-3-one => NADP + 22alpha-Hydroxy-campest-4-en-3-one (rxn30825)
- O2 + Campest-4-en-3-one + Reduced flavin <=> H2O + H+ + Flavin + 22alpha-Hydroxy-campest-4-en-3-one (rxn42242)